Organism: Saccharomyces cerevisiae S288C
EC: 1.1.1.270
Location: Endoplasmic reticulum membrane; Peripheral membrane protein. Lipid droplet
General function: Involved in binding
Specific function: Responsible for the reduction of the keto group on the C-3 of sterols. Also facilitates the association of ERG7 with lipid particles preventing its digestion in the endoplasmic reticulum and the lipid particles

Reactions:
3-Keto-4-methylzymosterol + NADPH => 4alpha-methylzymosterol + NADP
3-Keto-4-methylzymosterol + NADPH + hydron => NADP + 4alpha-methylzymosterol
zymosterol intermediate 2 + NADPH + hydron => zymosterol + NADP
3-dehydro-4-methylzymosterol + NADPH + hydron => NADP + 4alpha-methylzymosterol
zymosterol intermediate 2 + NADPH + hydron => NADP + zymosterol

Pathways:
Cholesterol biosynthesis and metabolism CE(10:0) (PW002545); Cholesterol biosynthesis and metabolism CE(12:0) (PW002548); Cholesterol biosynthesis and metabolism CE(14:0) (PW002544); Cholesterol biosynthesis and metabolism CE(16:0) (PW002550); Cholesterol biosynthesis and metabolism CE(18:0) (PW002551); Steroid biosynthesis (ec00100)

Metabolites:
4-alpha-Methyl-5-alpha-cholest-7-en-3-beta-ol; 4-alpha-Methyl-5-alpha-cholest-7-en-3-one; NADPH; NADP; zymosterol; zymosterol intermediate 2; 3-dehydro-4-methylzymosterol; 4alpha-methylzymosterol; hydron; 3-Keto-4-methylzymosterol

Gene Ontology:
Function: catalytic activity; binding; oxidoreductase activity
Process: metabolic process

References:
PMID 9169871, PMID 10535978, PMID 12119386, PMID 12842197, PMID 15995173, PMID 15716577, PMID 17330950, PMID 17563356

Protein: 3-keto-steroid reductase (ERG27, YLR100W, UniProt Q12452)